A drug

Properties:
Formula: C21H25N3
Exact mass: 319.2048
Mol weight: 319.44

Efficacy:
Dementia therapeutic agent, Acetylcholinesterase inhibitor, NMDA receptor antagonist

Targets:
ACHE
GRIN (NMDAR)

Pathways of the targets:
Neuroactive ligand-receptor interaction (hsa04080)
Glutamatergic synapse (hsa04724)
Cholinergic synapse (hsa04725)

Class:
Neuropsychiatric agent
DG01595  Cholinesterase inhibitor
DG01593  Acetylcholinesterase inhibitor
DG01498  NMDA receptor antagonist

The drug described above: Latrepirdine (USAN/INN)
KEGG drug D09917

Classification:
Drug groups > Neuropsychiatric agent > DG01595  Cholinesterase inhibitor > DG01593  Acetylcholinesterase inhibitor > DG01379  Latrepirdine
Drug groups > Neuropsychiatric agent > DG01498  NMDA receptor antagonist > DG01379  Latrepirdine
Target-based classification of drugs > Ion channels > Ligand-gated ion channels > Glutamate (ionotropic), NMDA > GRIN (NMDAR)
Target-based classification of drugs > Enzymes > Hydrolases (EC3) > Carboxylic-ester hydrolases > ACHE

Comment:
Treatment of Alzheimer's disease
Chemical structure group: DG01379

Cross-references:
CAS: 3613-73-8
PubChem: 135626654
LigandBox: D09917
